MNXR179619: RXNQT-4154

Reaction: CPDQT-14 (MNXM507100) = CPDQT-15 (MNXM507101) + O2 (MNXM735438)
Not balanced or not checked.

The same reaction in each source database:
- ModelSEED rxn31062 (RXNQT-4154; reac_1272): O2 + CPDQT-15 = CPDQT-14
